# Thyrotropin-releasing hormone receptor (gene TRHR, UniProt O46639, BMDBP02683)

Organism: Bos taurus
Type: enzyme
General function: Involved in thyrotropin-releasing hormone receptor acti
Specific function: Receptor for thyrotropin-releasing hormone. This receptor is mediated by G proteins which activate a phosphatidylinositol-calcium second messenger system.

## Associated metabolites
Thyrotropin-releasing factor